ROS-mediated anticancer pathways involving CGA and EGCG, and microRNA regulation of the components of this pathway
Regulatory Effects of Coffee/Chlorogenic Acid and Tea/Epigallocatechin-3-O-Gallate on microRNA in Association with Their Anticancer Activity. Mamoru Isemura, et al. Curr Issues Mol Biol. 2025 Nov;47(11). PMC12651227, F4

ROS-mediated anticancer pathways involving CGA and EGCG, and microRNA regulation of the components of this pathway. CGA’s and EGCG’s effects on miRs are presented in yellow and green boxes, respectively

Text mining of the figure suggests these Homo sapiens genes: CGA, EGFR, PTEN, MIR146A, MIR9-2, TNF, MTOR, BAX, KRAS, DDR1, KLF4, OGT, PAK4
